Reaction: O-phospho-L-serine(2-) residue (CHEBI:83421) + water (CHEBI:15377) => L-serine residue (CHEBI:29999) + hydrogenphosphate (CHEBI:43474)

Mechanism proposal 1 (rating 3 of 3): An iron-activated water molecule is deprotonated by histidine and carries out a nucleophilic attack on the substrate (a phosphorylated serine or threonine residue). The histidine then donates the proton to the amino acid leaving group. The 'Asp-His-(OH)-Fe' tetrad is very similar to the 'Asp-His-Ser' triad of serine proteases.
Step 1. 
References: (PMID:11015619); (PMID:8524402); (PMID:23937612); (PMID:21115349)

Catalytic residues:
- Asp90 (Asp90 in PDB 1aui chain A, CATH 3.60.21.10): metal ligand
- Arg254 (Arg254 in PDB 1aui chain A, CATH 3.60.21.10): transition state stabiliser
- His151 (His151 in PDB 1aui chain A, CATH 3.60.21.10): proton shuttle (general acid/base)
- His92 (His92 in PDB 1aui chain A, CATH 3.60.21.10): metal ligand
- Asn150 (Asn150 in PDB 1aui chain A, CATH 3.60.21.10): metal ligand
- Asp121 (Asp121 in PDB 1aui chain A, CATH 3.60.21.10): electrostatic stabiliser
- Arg122 (Arg122 in PDB 1aui chain A, CATH 3.60.21.10): transition state stabiliser
- His281 (His281 in PDB 1aui chain A, CATH 3.60.21.10): metal ligand
- His199 (His199 in PDB 1aui chain A, CATH 3.60.21.10): metal ligand
- Asp118 (Asp118 in PDB 1aui chain A, CATH 3.60.21.10): metal ligand

The enzyme is protein phosphatase 2B (EC 3.1.3.16), M-CSA entry 406. Reference protein: PPP3CA (Q08209) of Homo sapiens (Human); PPP3R1 (P63098) of Homo sapiens (Human).
Protein phosphatase 2B (also known as calcineurin) is a Ca(II)- and calmodulin-stimulated protein serine/threonine phosphatase. Many of the substrates contain a PxIxIT motif. This catalytic subunit (represented by UniProtKB Q08209) may have a role in the calmodulin activation of calcineurin. UniProtKB P63098 represents the regulatory subunit of calcineurin and confers calcium sensitivity. This protein plays an important role in numerous calcium-dependent biological processes, including neurodevelopment and memory, immune response, cardiac hypertrophy, signal transduction, and muscle development.
